RNA polymerase-binding transcription factor DksA (dksA, b0145, UniProt P0ABS1)

Organism: Escherichia coli K-12 MG1655
General function: regulation of gene expression
Specific function: Transcription factor that acts by binding directly to the RNA polymerase (RNAP). Required for negative regulation of rRNA expression and positive regulation of several amino acid biosynthesis promoters. Also required for regulation of fis expression. Binding to RNAP disrupts interaction of RNAP with DNA, inhibits formation of initiation complexes, and amplifies effects of ppGpp and the initiating NTP on rRNA transcription. Inhibits transcript elongation, exonucleolytic RNA cleavage and pyrophosphorolysis, and increases intrinsic termination. Also involved, with RecN, in repair of DNA double-strand breaks.

Gene Ontology:
Function: cytoplasm; regulation of gene expression; zinc ion binding